geranyl diphosphate(3-) (Homo sapiens): relations recorded in Recon X
The pairs below are inferred automatically from reactions and complexes. Any citations are for those, not for the pair itself.

geranyl diphosphate(3-) is produced from isopentenyl diphosphate(3-) [PMID 8188698, 17477828, 17477829]; prenyl diphosphate(3-) [PMID 8188698, 17477828, 17477829].
geranyl diphosphate(3-) is used to produce 2-trans,6-trans-farnesyl diphosphate(3-) [PMID 8188698, 17477828, 17477829].
geranyl diphosphate(3-) reacts with isopentenyl diphosphate(3-) [PMID 8188698, 17477828, 17477829].